C5x-C8y:*-*:C2y+N1x+O5x-C8y+N4x+O1a; C5x-C8y:O5x+*-*+C6a:C2y+N1x-C8y+N4x
KEGG reaction class RC03366 (atom-type changes at the reaction centre, the different atoms and the matched atoms)

[Substrate-product pairs]
Deoxyviolaceinic acid / Deoxyviolacein
Violaceinic acid / Violacein

[Reactions]
Deoxyviolaceinic acid + Oxygen <=> Deoxyviolacein + CO2 + H2O (R11133)
Violaceinic acid + Oxygen <=> Violacein + CO2 + H2O (R11136)

[Pathways]
Staurosporine biosynthesis (rn00404)
Metabolic pathways (rn01100)
Biosynthesis of secondary metabolites (rn01110)
